Relations of Homo sapiens CTBP2P2 in Comparative Toxicogenomics Database, through Pathway Commons

CTBP2P2 is affected by aristolochic acid A [PMID 33212167].